Causal activity model. Organism: Homo sapiens.

1. ubiquitin ligase complex scaffold activity, enabled by CUL5 [PMID 35512830]
   occurs in: cytoplasm [PMID 35512830]
   part of: proteasome-mediated ubiquitin-dependent protein catabolic process (part of negative regulation of focal adhesion assembly) [PMID 35512830]
   directly positively regulates (+) step 2 (RAB40C ubiquitin-like ligase-substrate adaptor activity) [PMID 38418882]
2. ubiquitin-like ligase-substrate adaptor activity, enabled by RAB40C [PMID 35512830]
   input: ANKRD28 [PMID 35512830]
   occurs in: Golgi membrane [PMID 35512830]
   part of: proteasome-mediated ubiquitin-dependent protein catabolic process (part of negative regulation of focal adhesion assembly) [PMID 35512830]
   provides input for step 3 (RNF7 ubiquitin protein ligase activity) [PMID 29059170]
3. ubiquitin protein ligase activity, enabled by RNF7 [PMID 35512830]
   input: ANKRD28 [PMID 35512830]
   occurs in: cytoplasm [PMID 16874460]
   part of: proteasome-mediated ubiquitin-dependent protein catabolic process (part of negative regulation of focal adhesion assembly) [PMID 35512830]
   directly negatively regulates (-) step 4 (ANKRD28 protein phosphatase regulator activity) [PMID 38418882]
4. protein phosphatase regulator activity, enabled by ANKRD28 [PMID 35512830]
   input: PPP6C [PMID 35512830]
   occurs in: lamellipodium [PMID 35512830]
   part of: positive regulation of focal adhesion assembly [PMID 35512830]

Gene products: ANKRD28, CUL5, PPP6C, RAB40C, RNF7

Model: The ECS(RAB40C) complex mediates ubiquitination and degradation of ANKRD28 during cell migration (Human)